Organism: Rattus norvegicus
Source: CORUM 5.0

Subunits:
1. Dpysl2
2. Rab27b
3. Sytl1

Complex: Slp1-Rab27b-Crmp2 complex